Drug: Orphenadrine hydrochloride
KEGG drug D02599
Also called: Disipal (TN)

## Properties
  Formula: C18H23NO. HCl
  Exact mass: 305.1546
  Mol weight: 305.84

## Efficacy
  Skeletal muscle relaxant, Muscarinic acetylcholine receptor antagonist, H1 receptor antagonist

## Pathways of the targets
  Calcium signaling pathway (hsa04020)
  Neuroactive ligand-receptor interaction (hsa04080)
  Glutamatergic synapse (hsa04724)

## Class
  Neuropsychiatric agent
  DG01491  Muscarinic cholinergic receptor antagonist
  DG01745  Anticholinergic antiparkinson agent
  Musculo-skeletal system agent
  DG02029  Muscle relaxant
  DG01974  Centrally acting muscle relaxant

## Classification
  Anatomical Therapeutic Chemical (ATC) classification > N NERVOUS SYSTEM > N04 ANTI-PARKINSON DRUGS > N04A ANTICHOLINERGIC AGENTS > N04AB Ethers chemically close to antihistamines > N04AB02 Orphenadrine (chloride)
  USP drug classification > Skeletal Muscle Relaxants > Orphenadrine
  Drug groups > Neuropsychiatric agent > DG01491  Muscarinic cholinergic receptor antagonist > DG01745  Anticholinergic antiparkinson agent > DG01252  Orphenadrine
  Drug groups > Musculo-skeletal system agent > DG02029  Muscle relaxant > DG01974  Centrally acting muscle relaxant > DG01252  Orphenadrine
  Target-based classification of drugs > G Protein-coupled receptors > Rhodopsin family > Histamine > HRH1
  Target-based classification of drugs > Ion channels > Ligand-gated ion channels > Glutamate (ionotropic), NMDA > GRIN (NMDAR)

## Comment
  ATC code: N04AB02
  Chemical structure group: DG01252
  Product (DG01252): D00774<US>

## Cross-references
  CAS: 341-69-5
  PubChem: 17396769
  ChEBI: 60902
  LigandBox: D02599
  J-GLOBAL: J2.205.659J
